Caption: The cell cycle traverses through the G1-S-G2-M phases tightly controlled by check points between each phase through a set of regulatory proteins, primarily cyclins and kinases. The levels and expression of these regulators ensure the fate of the preceding and proceeding phases of the cycle. Cellular destinations, division, differentiation, senescence and apoptosis are controlled by a certain restriction in the late G1 phase termed the restriction (R) point. It is when cells successfully cross this threshold point, that cellular destinations are met. Various genes involved in tightly regulating the cell cycle in ovarian cancer. A. Deregulation of the key genes (black circle with a star) initiates aberrant proliferation triggering the development of neoplasms. Single or multiple pathways may be involved in the process. In early stage development there are chances of single gene mutations or epigenetic mechanisms that transform the cell into an immortal phenotype. However, when multiple pathways are hit or crucial genes such as NF-κB are mutated, far more aggressive tumors can develop. Symbols used: open circle, normal cell; open oval, cell towards senescence or apoptosis; black jagged star, cancerous cell; black circle with white star, mutated gene/pathway; black circle with ‘P’, phosphorylated. B. Gradual stages of early to late ovarian tumor development and pathway abnormalities have been highlighted in miniature figures below the main one. Symbol used: grey cloud-like structure, tumor.
Paper: Pathway modulations and epigenetic alterations in ovarian tumorbiogenesis. Sabita N. Saldanha, et al. J Cell Physiol. ;229(4):10.1002/jcp.24466. PMC3875779, F2
Pathway figure: Pathway modulations and epigenetic alterations in ovarian tumorbiogenesis
